Organism: Homo sapiens

Receptors in cell-cell communication lists:
IL15RA (Interleukin-15 receptor subunit alpha): listed by Kirouac 2010

Ligand: interleukin 15 (IL15)